Reaction: CDP diacylglycerol(plasmodium,C16:0,C18:1) (MNXM1092674) + myo-inositol (MNXM1105941) = Phosphatidyl inositol(plasmodium,C16:0,C18:1) (MNXM1093684) + CMP (MNXM1103302)
Not balanced or not checked.
Compounds:
- CDP diacylglycerol(plasmodium,C16:0,C18:1) (MNXM1092674; biggM:cdpdag_pf_16_0_18_1)
- myo-inositol (MNXM1105941; chebi:17268), C6H12O6, charge 0, SMILES O[C@H]1[C@H](O)[C@@H](O)[C@H](O)[C@@H](O)[C@H]1O
- Phosphatidyl inositol(plasmodium,C16:0,C18:1) (MNXM1093684; biggM:pail_pf_16_0_18_1)
- CMP (MNXM1103302; chebi:60377), C9H12N3O8P, charge -2, SMILES NC1=NC(=O)N([C@@H]2O[C@H](COP(=O)([O-])[O-])[C@@H](O)[C@H]2O)C=C1

The same reaction in each source database:
- BiGG: CMP C9H12N3O8P + H+ + Phosphatidyl inositol(plasmodium,C16:0,C18:1) = Myo-Inositol + CDP diacylglycerol(plasmodium,C16:0,C18:1)

Names: Phosphatidylinositol synthase(plasmodium,C16:0,C18:1)

Source identifiers: BiGG CDIPTr_16_0_18_4
MetaNetX MNXR155094
